Relations of Homo sapiens GOLGA6D in Comparative Toxicogenomics Database, through Pathway Commons

GOLGA6D is affected by benzo[a]pyrene [PMID 27901495]; bisphenol A [PMID 33476716].